Reaction: CDP-choline (MNXM1103046) + Diacylglycerol (homo sapiens, C18:2, C16:0) (MNXM146268) = CMP (MNXM1103302) + Phosphatidylcholine (homo sapiens, C18:2, C16:0) (MNXM147595)
Not balanced or not checked.
Compounds:
- CDP-choline (MNXM1103046; chebi:58779), C14H25N4O11P2, charge -1, SMILES C[N+](C)(C)CCOP(=O)([O-])OP(=O)([O-])OC[C@H]1O[C@@H](N2C=CC(N)=NC2=O)[C@H](O)[C@@H]1O
- Diacylglycerol (homo sapiens, C18:2, C16:0) (MNXM146268; biggM:dag_hs_18_2_16_0)
- CMP (MNXM1103302; chebi:60377), C9H12N3O8P, charge -2, SMILES NC1=NC(=O)N([C@@H]2O[C@H](COP(=O)([O-])[O-])[C@@H](O)[C@H]2O)C=C1
- Phosphatidylcholine (homo sapiens, C18:2, C16:0) (MNXM147595; biggM:pchol_hs_18_2_16_0)

The same reaction in each source database:
- BiGG: CMP C9H12N3O8P + H+ + Phosphatidylcholine (homo sapiens, C18:2, C16:0) = CDPcholine C14H25N4O11P2 + Diacylglycerol (homo sapiens, C18:2, C16:0)

Names: Choline phosphotransferase (C18:2, C16:0)

Source identifiers: BiGG CEPTC_18_2_16_0
MetaNetX MNXR96605
